Xylem parenchymal, leaf
Fragaria vesca, GreenCells

Tissue: leaf

Markers from single-cell data (mRNA) (1368):
- LOC101311181
- LOC101304664
- LOC101310589
- LOC101314125
- LOC101311468
- LOC101290855
- LOC101306003
- LOC101310583
- LOC101313942
- LOC101315278
- LOC101295526
- LOC101311360
- LOC101315198
- LOC105349627
- LOC101310991
- LOC101303648
- LOC101307922
- LOC101315189
- LOC101297191
- LOC101303529
- LOC101299464
- LOC101302371
- LOC101306017
- LOC101310179
- LOC101298143
- LOC101299378
- LOC105350623 (calmodulin-like protein 1)
- LOC101292614
- LOC101296775 (mannose-6-phosphate isomerase 2-like)
- LOC105352219
- LOC101292896
- LOC101294133
- LOC101305304
- LOC101306212
- LOC101300930
- LOC101293563
- LOC101302994 (GLABRA2 expression modulator-like)
- LOC101303836
- LOC101305466
- LOC101301140
- LOC105351703
- LOC101309585
- LOC101311684
- LOC101311545
- LOC101303706
- LOC101306716
- LOC101294341
- LOC101309789
- LOC101297341
- LOC101312485
- LOC101306047
- LOC101302955
- LOC101305828
- LOC101307116
- LOC101305159
- LOC101305146
- LOC101299174
- LOC101296375
- LOC101312352
- LOC101311241
- LOC101309091
- LOC101310153 (pectinesterase/pectinesterase inhibitor PPE8B-like)
- LOC101310638
- LOC101314579 (hydrophobic protein RCI2A)
- LOC101298880
- LOC101311753
- LOC101301197 (uncharacterized LOC101301197)
- LOC101312593
- LOC101313947
- LOC101304055
- LOC101312920
- LOC101306423
- LOC101293023
- LOC101291455
- LOC101302340
- LOC101312627
- LOC101312265
- LOC101291180 (proline transporter 1-like)
- LOC101306857
- LOC101308594
- LOC101311060
- LOC101303933
- LOC101297104
- LOC101310257
- LOC101301045
- LOC101299701
- LOC101308567
- LOC101296418
- LOC101301622
- LOC101299215 (uncharacterized LOC101299215)
- LOC101306963
- LOC101301964
- LOC101301360
- LOC101297342
- LOC101312426
- LOC101312422
- LOC101300704
- LOC101311471
- LOC101300366
- LOC101309516
- LOC101295075
- LOC101295972
- LOC101296843
- LOC101312863
- LOC101298827
- LOC101315047
- LOC101310585
- LOC101305015
- LOC101309980
- LOC101311163
- LOC101304257 (protein argonaute 5)
- LOC101299723
- LOC101300360
- LOC101296856
- LOC101298423
- LOC101299990
- LOC101314407
- LOC101299801
- LOC101293518
- LOC101295447
- LOC101311315 (NAD-dependent malic enzyme 59 kDa isoform, mitochondrial)
- LOC101304529
- LOC101308939
- LOC101300336
- LOC101297225
- LOC101291206
- LOC101295453
- LOC101303798
- LOC101302642 (phosphoglucomutase, cytoplasmic)
- LOC101307436
- LOC101314937
- LOC101301454
- LOC101311839
- LOC101314362
- LOC101305256
- LOC101298764
- LOC101291423
- LOC101312518
- LOC101302263
- LOC101309790
- LOC101309314
- LOC101314649
- LOC101302467
- LOC101305406
- LOC101311378
- LOC101307248
- LOC101310316
- LOC101302433
- LOC101299876
- LOC101294552
- LOC101311998
- LOC101297085
- LOC101307472
- LOC101298514
- LOC101305404
- LOC101299728
- LOC101314174
- LOC101307054
- LOC101300814
- LOC101306888 (1-aminocyclopropane-1-carboxylate oxidase 1)
- LOC101305875 (zinc finger Ran-binding domain-containing protein 2)
- LOC101298010
- LOC101306294
- LOC101296788
- LOC101306062
- LOC101298593 (monothiol glutaredoxin-S2)
- LOC101308513
- LOC101295582
- LOC101310879
- LOC101312070 (trans-resveratrol di-O-methyltransferase-like)
- LOC101310438 (nudix hydrolase 15, mitochondrial-like)
- LOC101311936
- LOC101296230
- LOC101298052
- LOC101303473
- LOC101305597
- LOC101291161
- LOC101305675
- LOC101297718
- LOC101299679
- LOC101295347
- LOC101290697
- LOC101297575
- LOC101299921
- LOC101312687
- LOC101293695
- LOC101299118
- LOC101306342
- LOC101303297
- LOC101291944
- LOC101313676
- LOC101293651
- LOC101313594
- LOC101295855
- LOC101299770
- LOC101291216
- LOC101314294
- LOC101307446
- LOC101293633
- LOC101293123
- LOC101304630
- LOC105351296
- LOC101298685
- LOC101309160
- LOC101301961
- LOC101300439
- LOC101291817
- LOC101305149
- LOC101315457
- LOC101295687 (putative lactoylglutathione lyase)
- LOC101311687
- LOC101302465
- LOC101300846
- LOC101299350
- LOC101304395
- LOC101300456
- LOC101313119
- LOC101292671 (disease resistance RPP13-like protein 4)
- LOC101314246
- LOC101306138
- LOC101306630
- LOC101292927
- LOC101313068
- LOC101312471
- LOC101295206
- LOC101304165
- LOC101309108
- LOC101311343
- LOC101307189
- LOC101299235
- LOC101305443
- LOC101298649
- LOC101302060
- LOC101311902
- LOC101306277
- LOC101310732
- LOC101309610
- LOC101313872
- LOC101314874
- LOC101309951
- LOC101309300
- LOC101298363
- LOC101302652
- LOC101291915
- LOC101292902
- LOC101293113
- LOC101307591
- LOC101301095
- LOC101298985
- LOC101312116
- LOC101291143 (uncharacterized LOC101291143)
- LOC105350483 (mediator of RNA polymerase II transcription subunit 19a-like)
- LOC101292677
- LOC101292138
- LOC101301602
- LOC101303922
- LOC101298398
- LOC101301886
- LOC101298883
- LOC101294440
- LOC101291626
- LOC101297169
- LOC101297588
- LOC101314511
- LOC101291134
- LOC101292389
- LOC101303398
- LOC101295257
- LOC101303818
- LOC101303263
- LOC101297935
- LOC105351160
- LOC101305745
- LOC101294636
- LOC101306170
- LOC101306489 (uncharacterized LOC101306489)
- LOC101291861
- LOC101311180 (translationally-controlled tumor protein homolog)
- LOC101306079
- LOC101315381
- LOC101313252
- LOC101304494 (ras-related protein RABC2a)
- LOC101294518
- LOC101293437
- LOC101307131
- LOC101294778
- LOC101296776
- LOC101299172
- LOC101297082
- LOC101291280
- LOC101307658 (gibberellin-regulated protein 1)
- LOC105349266 (nucleoside diphosphate kinase 3-like)
- LOC101309781 (ABC transporter G family member 6-like)
- LOC101306227
- LOC101291261
- LOC101304731
- LOC101302664
- LOC105349241 (S-adenosylmethionine decarboxylase proenzyme)
- LOC101298974
- LOC101295764
- LOC101302185
- LOC101307719
- LOC101291401
- LOC101314236
- LOC101309565
- LOC105349660
- LOC101313180
- LOC101305177
- LOC101299344
- LOC101302265
- LOC101296832
- LOC101303613
- LOC101302091
- LOC101302614
- LOC101291066
- LOC101299150
- LOC101302437
- LOC101313020
- LOC101301742
- LOC101291776
- LOC101310078 (adenine phosphoribosyltransferase 1-like)
- LOC101294884
- LOC101311548
- LOC101308059
- LOC101297087
- LOC101297746
- LOC101296229
- LOC101308458
- LOC101311688
- LOC101311797 (mitochondrial outer membrane protein porin 2-like)
- LOC101308122
- LOC101295269
- LOC101312196
- LOC101296740
- LOC101304014
- LOC101291267
- LOC101302424
- LOC101304260
- LOC101313911
- LOC101303907
- LOC101300634
- LOC101294082
- LOC101299803 (uncharacterized LOC101299803)
- LOC101295639
- LOC101306858
- LOC101307390
- LOC101312225
- LOC101298436
- LOC101312223
- LOC101299216
- LOC101294187
- LOC101309714
- LOC101313719
- LOC101301563
- LOC101313324
- LOC101309446 (uncharacterized LOC101309446)
- LOC101301402
- LOC101301951
- LOC101305527
- LOC101313051
- LOC101309931
- LOC101296128
- LOC101301391
- LOC101291090 (S-adenosylmethionine synthase 5)
- LOC101314090
- LOC101295601
- LOC101294354
- LOC101311512
- LOC101298687
- LOC101306193 (universal stress protein A-like protein)
- LOC101307108
- LOC101298060
- LOC101301682
- LOC101297604 (UDP-sugar pyrophosphorylase)
- LOC101300180
- LOC101296762
- LOC101296914
- LOC101299952
- LOC101304298
- LOC101314787
- LOC101310152
- LOC101297094 (NADH dehydrogenase [ubiquinone] iron-sulfur protein 6, mitochondrial)
- LOC101304186 (ubiquitin-conjugating enzyme E2 10)
- LOC101300513
- LOC101312347
- LOC101309962
- LOC101293439
- LOC101298459
- LOC101304076
- LOC101313999
- LOC101303769 (dehydrin COR47-like)
- LOC101308807
- LOC101297841
- LOC101293768
- LOC101293969
- LOC101306112
- LOC101310898
- LOC101312889
- LOC101292722
- LOC101312573
- LOC101314006
- LOC101290720
- LOC101304384
- LOC101290789
- LOC101290798
- LOC101292182
- LOC101294584
- LOC101299737
- LOC101303774
- LOC101313926
- LOC105353322
- LOC101308060
- LOC101297956
- LOC101291655
- LOC101301007
- LOC101297538
- LOC101300565
- LOC101312461
- LOC101301407
- LOC101312792 (ras-related protein RABC1)
- LOC101306833
- LOC101298855
- LOC101306775 (uncharacterized protein C6C3.02c-like)
- LOC101302468
- LOC101302656
- LOC101295097
- LOC101292774
- LOC101291182
- LOC101292674
- LOC101303061
- LOC101295668
- LOC101311551
- LOC101303475
- LOC101305618
- LOC101305152
- LOC101310798
- LOC101300909
- LOC101298798
- LOC101306351
- LOC101296695
- LOC101296182
- LOC101294713
- LOC101314953
- LOC101297875
- LOC101310115 (adenylate kinase 4)
- LOC101298495
- LOC101305465
- LOC101312770
- LOC101301284
- LOC101301680
- LOC101291142
- LOC101296340
- LOC101294736
- LOC101302876 (40S ribosomal protein S26-1)
- LOC101312443
- LOC101299295
- LOC101310996
- LOC101308171
- LOC101294394
- LOC101314578
- LOC101309090
- LOC101302547
- LOC101304938
- LOC101313081
- LOC101298147
- LOC101295993
- LOC101297998
- LOC101314617
- LOC101302996
- LOC101293837
- LOC101309172
- LOC101312624 (mitochondrial import receptor subunit TOM40-1)
- LOC101296160
- LOC101302559
- LOC101297042
- LOC101301791
- LOC101311609
- LOC101302070 (probable fructose-bisphosphate aldolase 3, chloroplastic)
- LOC101293112
- LOC101294002
- LOC101302303 (60S ribosomal protein L23a-1)
- LOC101306422
- LOC105351966 (E3 ubiquitin protein ligase DRIP2-like)
- LOC101295932
- LOC101312716
- LOC101294632
- LOC101312679 (short-chain dehydrogenase TIC 32, chloroplastic-like)
- LOC101312909
- LOC101300423 (histone deacetylase HDT1-like)
- LOC101311222
- LOC101291322
- LOC101302425
- LOC101302044
- LOC101300073
- LOC101299713
- LOC101303738
- LOC101311669
- LOC101300193 (60S ribosomal protein L23-like)
- LOC101292658
- LOC101303935
- LOC101312185
- LOC101315072
- LOC101307919
- LOC101295244
- LOC101312847
- LOC101314087
- LOC101306219
- LOC101311994 (vacuolar protein sorting-associated protein 2 homolog 1)
- LOC101305105
- LOC101310717
- LOC101306392
- LOC101306518
- LOC101314830
- LOC101303786
- LOC101315330
- LOC101301809
- LOC101300254
- LOC101305372
- LOC101300624
- LOC101315435
- LOC101290858
- LOC101307042
- LOC101295334
- LOC101301142
- LOC101302032
- LOC101294465
- LOC101295590
- LOC101298672
- LOC101292326
- LOC101295174
- LOC101315012
- LOC101309751
- LOC101298647
- LOC101293521
- LOC101313331
- LOC101309697
- LOC101301405 (triphosphate tunel metalloenzyme 3-like)
- LOC101313855 (uncharacterized LOC101313855)
- LOC101298837
- LOC101301681
- LOC105350195
- LOC101292078
- LOC101290735
- LOC101293697
- LOC101301807
- LOC101311968
- LOC101295058
- LOC101303201
- LOC101297852
- LOC101309066
- LOC101314557
- LOC101308001
- LOC101291767
- LOC101310800
- LOC101307792
- LOC101298141
- LOC101301811
- LOC101314634
- LOC101309635
- LOC101295629
- LOC101299720
- LOC101300683
- LOC101314922
- LOC101315450
- LOC101297787
- LOC101314988
- LOC101294379 (2,3-bisphosphoglycerate-independent phosphoglycerate mutase)
- LOC101292916
- LOC101305473 (MOB kinase activator-like 1)
- LOC101293905
- LOC101306580
- LOC101307328
- LOC101304303
- LOC101292523
- LOC101295387
- LOC101312986
- LOC101312881
- LOC101292973
- LOC101308587 (protein PELOTA 1)
- LOC101309046
- LOC101314865 (hydrophobic protein RCI2A)
- LOC101311995
- LOC101314376
- LOC101301118
- LOC101295366 (sm-like protein LSM8)
- LOC101307561
- LOC101301625
- LOC101295413
- LOC101309537
- LOC101312574
- LOC101306512
- LOC101307345
- LOC101303842
- LOC101312447
- LOC101301826
- LOC101302202
- LOC101308924
- LOC101307821
- LOC101295907
- LOC101315192 (26S proteasome regulatory subunit 4 homolog A)
- LOC101295451
- LOC101296382
- LOC101314245
- LOC101300443
- LOC101310517
- LOC101313597
- LOC101306562
- LOC101305981
- LOC101300834
- LOC101312653
- LOC101294513
- LOC101303803
- LOC101313197
- LOC101295968
- LOC101306936
- LOC101309952
- LOC101297149
- LOC101296117
- LOC101306250
- LOC101302593
- LOC105352530
- LOC101313977
- LOC101303270
- LOC101307005
- LOC101296097
- LOC101307508
- LOC101311338
- LOC101305861
- LOC101292144
- LOC101292310
- LOC101296269
- LOC101313024
- LOC101293204
- LOC101307703
- LOC101301332
- LOC101297811
- LOC101299844
- LOC101298334
- LOC101295196
- LOC101307410
- LOC101302419
- LOC101315068
- LOC101292912
- LOC101295300
- LOC101301287
- LOC101307030 (SNF1-related protein kinase catalytic subunit alpha KIN10)
- LOC101293091
- LOC101313513
- LOC101298691
- LOC101315359
- LOC101309692
- LOC101301343
- LOC101290722
- LOC101303771
- LOC101315402
- LOC101293975
- LOC101304596
- LOC101294164
- LOC101308563
- LOC101295494
- LOC101295814
- LOC101306391
- LOC101308236
- LOC101306993
- LOC101293012
- LOC101296754
- LOC101303112
- LOC101305387
- LOC101292452
- LOC101304382
- LOC101307399
- LOC101303188
- LOC101310831
- LOC101294384
- LOC101310562
- LOC101313500
- LOC101309369
- LOC101312245 (probable prefoldin subunit 5)
- LOC101302694
- LOC101301061
- LOC101306236
- LOC101296170
- LOC101307513 (40S ribosomal protein S5)
- LOC101299190
- LOC101299661 (uncharacterized LOC101299661)
- LOC101313202
- LOC101304568 (40S ribosomal protein S30)
- LOC101299037
- LOC101306266
- LOC101311226
- LOC101292717
- LOC101300322
- LOC101309132
- LOC101315436 (60S ribosomal protein L30)
- LOC101291884
- LOC101314760
- LOC101305318
- LOC101300465
- LOC101302951
- LOC101294811 (cytochrome b5)
- LOC101309930
- LOC101307246
- LOC101311612
- LOC105350680
- LOC101306018
- LOC101294459
- LOC105352425
- LOC101314207
- LOC101300283
- LOC101292873
- LOC101294165
- LOC101314336
- LOC101291963
- LOC101308480 (monothiol glutaredoxin-S15, mitochondrial)
- LOC101300540
- LOC101297430
- LOC101308929
- LOC101296939
- LOC101304857
- LOC101314729
- LOC101312091
- LOC101296568
- LOC101298631
- LOC101297878
- LOC101303478
- LOC101299312
- LOC101305293
- LOC101308981
- LOC101312379
- LOC101293758
- LOC101307377
- LOC101292137
- LOC101301408
- LOC101311311
- LOC101312282
- LOC101298525
- LOC101302750
- LOC101302339
- LOC101308610
- LOC101309581
- LOC101303809 (60S ribosomal protein L37a)
- LOC101295912
- LOC101312044
- LOC101302766
- LOC101300742
- LOC101310970
- LOC101297927
- LOC101309185
- LOC101304608
- LOC101294077
- LOC101293255
- LOC101312455
- LOC101309648
- LOC101312171
- LOC101290887
- LOC101297184 (40S ribosomal protein S13)
- LOC101295337
- LOC101313589
- LOC101304849
- LOC101313378 (filament-like plant protein 4)
- LOC101313430
- LOC101299262
- LOC101298250
- LOC101306566
- LOC101301135
- LOC101293827
- LOC101311027
- LOC101306735
- LOC101308538
- LOC101300184
- LOC101291717
- LOC101302555
- LOC101297171 (universal stress protein A-like protein)
- LOC101308522
- LOC101291689
- LOC101302414
- LOC101309836 (protein SPIRAL1-like 2)
- LOC101305489
- LOC101315050
- LOC101294213
- LOC101309558
- LOC101291487 (transcription elongation factor SPT4 homolog 2-like)
- LOC101305655 (60S ribosomal protein L34-1)
- LOC101294000
- LOC101295524
- LOC101309749
- LOC101312097
- LOC101304149
- LOC101299815
- LOC101304403
- LOC101313424
- LOC101302767 (40S ribosomal protein S3-2-like)
- LOC101304156
- LOC101292561
- LOC101296215
- LOC101291761
- LOC101300333
- LOC101301042
- LOC101299899
- LOC101292300
- LOC101298001
- LOC101294198
- LOC101307707
- LOC101298768
- LOC101312744
- LOC101310202
- LOC101298195
- LOC101310744
- LOC101310949
- LOC101297080
- LOC101299500
- LOC101309945 (protein TIC 56, chloroplastic)
- LOC101313818 (NADH dehydrogenase [ubiquinone] flavoprotein 2, mitochondrial)
- LOC101303309
- LOC101301295
- LOC101293411
- LOC101313749
- LOC101291412
- LOC101307921
- LOC101308182
- LOC101311983
- LOC101304889
- LOC101312115 (F-box only protein 6)
- LOC101313012
- LOC101301576
- LOC101301154
- LOC101295350
- LOC101295193
- LOC101313582
- LOC101296851
- LOC101298872 (nudC domain-containing protein 2)
- LOC101299014
- LOC101299698
- LOC101295417
- LOC101308100 (26S protease regulatory subunit 6A homolog)
- LOC101296935
- LOC101310053
- LOC101307694
- LOC101310792
- LOC101313155
- LOC101314585
- LOC101309129
- LOC101302928
- LOC101305640
- LOC101294405 (uncharacterized LOC101294405)
- LOC101314870
- LOC101290963
- LOC101304130
- LOC101302714
- LOC101297413
- LOC101305944
- LOC101298202
- LOC101303853
- LOC101300147
- LOC101304201
- LOC101305416
- LOC101293003
- LOC101298253
- LOC101300933
- LOC101302346
- LOC101291682
- LOC101293822
- LOC101307485
- LOC101298508
- LOC101307868
- LOC101312508
- LOC101301315
- LOC101298529
- LOC101297508
- LOC101297661
- LOC101313723
- LOC101310704
- LOC101311127
- LOC101306881
- LOC101297476
- LOC101297511 (auxin-induced in root cultures protein 12)
- LOC101297666
- LOC101310372
- LOC101297441
- LOC101304654
- LOC101294634
- LOC101302279
- LOC105351049 (rapid alkalinization factor)
- LOC101299722
- LOC101315241
- LOC101306353
- LOC101306299
- LOC101293664
- LOC101291329
- LOC101300291 (ADP-ribosylation factor 1-like 2)
- LOC101303269
- LOC101315226 (54S ribosomal protein L39, mitochondrial)
- LOC101301440
- LOC101292703
- LOC101308549
- LOC101305946
- LOC101295574
- LOC105349300
- LOC101312577 (trafficking protein particle complex subunit 5)
- LOC101315212
- LOC101313566
- LOC101309430
- LOC101298245
- LOC101309699
- LOC101314651
- LOC101294027
- LOC101292665
- LOC101293700
- LOC101293608
- LOC101300250
- LOC101306098
- LOC101314417
- LOC101307696
- LOC101300022
- LOC101310998
- LOC101304523 (probable nucleolar protein 5-2)
- LOC101314614
- LOC101305032
- LOC101307182 (heterogeneous nuclear ribonucleoprotein 1-like)
- LOC101313165
- LOC101315329
- LOC101313806
- LOC101313527
- LOC101300913
- LOC101305881
- LOC101310403
- LOC101311879 (60S ribosomal protein L21-1)
- LOC101310187
- LOC101309768
- LOC101297394
- LOC101311425
- LOC101293614
- LOC101310885
- LOC101313154 (protein mago nashi homolog)
- LOC101295270
- LOC101297244
- LOC101315094
- LOC101307344
- LOC101305885
- LOC101294293
- LOC101297069
- LOC101298603
- LOC101292692
- LOC101293920
- LOC101304537
- LOC101303807
- LOC101303664
- LOC101293039
- LOC101297618
- LOC101308049
- LOC101295838
- LOC101291042
- LOC101309803
- LOC101310276
- LOC101308579
- LOC101295332
- LOC101303286
- LOC101313727
- LOC101295047
- LOC101310256
- LOC101294200
- LOC101307130
- LOC101304552 (28S ribosomal protein S29, mitochondrial)
- LOC101293409
- LOC101304139
- LOC101296646
- LOC101300770
- LOC101309838
- LOC101309731
- LOC101296211
- LOC101304222
- LOC101300588
- LOC101306760
- LOC101311577
- LOC101295945
- LOC101305628
- LOC101293886
- LOC101295352
- LOC101298254
- LOC101295365
- LOC101293408
- LOC101304096
- LOC101310721
- LOC101296665
- LOC101313037
- LOC101314841
- LOC101314638
- LOC101304357 (glutathione gamma-glutamylcysteinyltransferase 3-like)
- LOC101302036
- LOC101311056
- LOC101315398 (NADH dehydrogenase [ubiquinone] iron-sulfur protein 4, mitochondrial-like)
- LOC101312272
- LOC101303493
- LOC101310197
- LOC101298382
- LOC101297902
- LOC101292825
- LOC101300614
- LOC101308829
- LOC101305454
- LOC101294029
- LOC101304417
- LOC101309175
- LOC101305491
- LOC101307450 (costars family protein)
- LOC101297464
- LOC101301667 (probable bifunctional methylthioribulose-1-phosphate dehydratase/enolase-phosphatase E1 1)
- LOC101299559
- LOC101303086
- LOC101295808
- LOC101299420
- LOC101305488
- LOC101292524
- LOC101312126
- LOC101294741
- LOC101310080
- LOC101312195
- LOC101299828
- LOC101307825
- LOC101292627
- LOC101294628
- LOC101306972
- LOC101295747
- LOC101306917
- LOC101291726
- LOC101303866
- LOC101293061 (amino acid permease 3-like)
- LOC101305876
- LOC101305005
- LOC101312150
- LOC101291113
- LOC101308515
- LOC101303504
- LOC101301011
- LOC101294090
- LOC101295165
- LOC101307412
- LOC101302504
- LOC101296530
- LOC101315413
- LOC101309476
- LOC101304354
- LOC101291419 (mitochondrial outer membrane protein porin 4)
- LOC101291704
- LOC101305778
- LOC101303447
- LOC101293374
- LOC101296255
- LOC101299337
- LOC101313152
- LOC101313290
- LOC101307194
- LOC101298188
- LOC101303571
- LOC101302546
- LOC101295604
- LOC101308382
- LOC101299399
- LOC101301242
- LOC101300221
- LOC101305245
- LOC101295716
- LOC101291395
- LOC101311377
- LOC101306736
- LOC101294866
- LOC101313567
- LOC101314664
- LOC101310499
- LOC101314799
- LOC101298909
- LOC101302379
- LOC101297634
- LOC101309607
- LOC101311070
- LOC101311878
- LOC101305960
- LOC101293446
- LOC101293429
- LOC101311133
- LOC101296357
- LOC101303857
- LOC101305214
- LOC101305211
- LOC101290867
- LOC101296586
- LOC101301782 (uncharacterized LOC101301782)
- LOC101300380
- LOC101300222 (bifunctional epoxide hydrolase 2-like)
- LOC101307705
- LOC101301324
- LOC101301177
- LOC101313658
- LOC101304019
- LOC101315106
- LOC101308002
- LOC101299582
- LOC101314310
- LOC101299918
- LOC101315394
- LOC101300649
- LOC101306223
- LOC101299768
- LOC101310872
- LOC101308889
- LOC101296841
- LOC101298441
- LOC101299107
- LOC101313099
- LOC101296609
- LOC101299746
- LOC101301719
- LOC101308208 (60S ribosomal protein L28-1)
- LOC101308045
- LOC101293407
- LOC101308000
- LOC101291263 (adenosine kinase 2)
- LOC101293615
- LOC101310507
- LOC101314373
- LOC101293038
- LOC101303988
- LOC101295168 (uncharacterized LOC101295168)
- LOC101299925
- LOC101296880
- LOC101295122
- LOC101292616
- LOC101297135
- LOC101292464
- LOC101311388
- LOC101313713
- LOC101301698
- LOC101301470 (serine/arginine-rich splicing factor SR45)
- LOC101300520
- LOC101307535
- LOC101311393
- LOC101306703
- LOC101310100
- LOC101309155
- LOC101307706
- LOC101311979
- LOC101298169
- LOC101312671
- LOC101313835
- LOC101306954
- LOC101309791
- LOC101294204
- LOC101304926
- LOC105350786
- LOC101294466 (dnaJ homolog subfamily C member 8)
- LOC101304469
- LOC101302350
- LOC101292915
- LOC101307082
- LOC101313767
- LOC101296235
- LOC101310512 (ubiquitin-conjugating enzyme E2 4-like)
- LOC101298712
- LOC101292534 (UPF0057 membrane protein At2g24040-like)
- LOC101291878
- LOC101298409
- LOC101306167
- LOC101292837
- LOC101307979
- LOC101306540
- LOC101292229
- LOC105349306
- LOC101296239
- LOC101309870
- LOC101300302
- LOC101309513
- LOC101309019
- LOC101294398 (uncharacterized LOC101294398)
- LOC101292966
- LOC101308099
- LOC101293775
- LOC101292008
- LOC101293978
- LOC101291825
- LOC101307578
- LOC101313954
- LOC101307482
- LOC101313214
- LOC101298524
- LOC101312203
- LOC101297330
- LOC101307391
- LOC101294913
- LOC101302782 (uncharacterized LOC101302782)
- LOC101302348
- LOC101295759
- LOC101311257
- LOC101312884
- LOC101308767
- LOC101291564
- LOC101315266
- LOC101291160
- LOC101310582
- LOC101297313
- LOC105350243
- LOC101298668
- LOC105349273
- LOC101306626
- LOC101290714
- LOC101292874
- LOC101292814
- LOC101315229
- LOC101291579
- LOC101307955
- LOC101305035
- LOC101308510
- LOC101303747
- LOC101310367
- LOC101308437
- LOC101300570
- LOC101313978
- LOC101298907
- LOC101309208
- LOC101291988 (uncharacterized LOC101291988)
- LOC101294315
- LOC101296328
- LOC101295076
- LOC101298824 (aldehyde dehydrogenase family 7 member A1)
- LOC101298472
- LOC101311799
- LOC101302446
- LOC101305666
- LOC101298766
- LOC101290807
- LOC101308355
- LOC101314886
- LOC101308320 (probable ADP-ribosylation factor GTPase-activating protein AGD11)
- LOC101305336 (uncharacterized LOC101305336)
- LOC101290898
- LOC101300213
- LOC101313931
- LOC101308945 (uncharacterized LOC101308945)
- LOC101300396
- LOC101292976
- LOC101305386
- LOC101311269
- LOC101307268
- LOC101304504
- LOC101304386 (putative casein kinase II subunit beta-4)
- LOC101290934
- LOC101300262
- LOC101306778
- LOC101304270 (U4/U6.U5 small nuclear ribonucleoprotein 27 kDa protein)
- LOC101297555
- LOC101295034
- LOC101314469
- LOC101312462
- LOC101312998
- LOC101302049
- LOC101302297
- LOC101295374
- LOC101293607
- LOC101310107
- LOC101301274
- LOC101305641
- LOC101305700
- LOC101297912
- LOC101291534
- LOC101291712 (40S ribosomal protein S7-1)
- LOC101292759 (40S ribosomal protein S10-1-like)
- LOC101298237
- LOC101306155
- LOC101298743
- LOC101298484
- LOC101309379 (phosphoglycerate kinase, cytosolic)
- LOC105349793
- LOC101301285
- LOC101298116 (uncharacterized LOC101298116)
- LOC101308075
- LOC101307244
- LOC101305739
- LOC101303414
- LOC101306565
- LOC101302558
- LOC101314216 (polyadenylate-binding protein 2-like)
- LOC101300865
- LOC101309784 (ras GTPase-activating protein-binding protein 1)
- LOC101313744
- LOC101298506
- LOC101300911
- LOC101297727
- LOC101314116
- LOC101313512
- LOC101303806
- LOC101308218
- LOC101308847
- LOC101309605
- LOC101306796
- LOC101305780
- LOC101314756
- LOC101296226
- LOC101310460
- LOC101312532 (auxin response factor 2)
- LOC101302862
- LOC101310606
- LOC101312921
- LOC101304064
- LOC101301349
- LOC101292397
- LOC101300519
- LOC101310216
- LOC101300442
- LOC101292789
- LOC101294224
- LOC101301188
- LOC101304965
- LOC101311617
- LOC101306431
- LOC101298882
- LOC101299839
- LOC101299516
- LOC101311179
- LOC101299299
- LOC101312117
- LOC101303386
- LOC101302154
- LOC101311533
- LOC101304012
- LOC101293313
- LOC101300586
- LOC101303004
- LOC101310143
- LOC101311414
- LOC101312967
- LOC101294105
- LOC101303615
- LOC101299256
- LOC101303508
- LOC101298492 (putative methyltransferase DDB_G0268948)
- LOC101309332
- LOC101303986
- LOC101304611
- LOC101292617
- LOC101299492
- LOC101301409
- LOC101312376
- LOC101297146 (protein NUCLEAR FUSION DEFECTIVE 2)
- LOC101291627
- LOC101309761
- LOC101315301
- LOC101300783
- LOC101296705
- LOC101312019
- LOC101293840
- LOC101294833
- LOC101305209 (histone deacetylase complex subunit SAP18)
- LOC101313656
- LOC101292723
- LOC101304035
- LOC101312093
- LOC101307338
- LOC101302556
- LOC101300150
- LOC101302492
- LOC101292935
- LOC101290801
- LOC101295292
- LOC101304159
- LOC101314211
- LOC101293127
- LOC101306635
- LOC101306289 (peptidyl-prolyl cis-trans isomerase CYP95)
- LOC101309782
